L-arabinose degradation via L-ribulose in Nocardioides sp. (strain ATCC BAA-499 / JS614)

Class: Carbohydrate degradation

Sub-pathway: D-xylulose 5-phosphate from L-arabinose (bacterial route)
Step 1 of 3: L-arabinose isomerase, gene araA (Noca_0382), UniProt A1SDP0, EC 5.3.1.4
  beta-L-arabinopyranose = L-ribulose [RHEA:14821]
  Cofactors: Mn(2+)
  Evidence for the pathway: by sequence model
